Source: MetaCyc pathway diagram

Processes:
1. dGTP + 2 hydroxyl radical => H2O + 8-oxo-dGTP
2. H2O + 8-oxo-dGTP => 8-oxo-dGMP + H+ + diphosphate
   catalysed by: 8-oxo-dGTP diphosphatase / 2-hydroxy-dATP diphosphatase; MutT; AT1G68760
3. GTP + 2 hydroxyl radical => 8-oxo-GTP + H2O
4. 8-oxo-GTP + H2O => H+ + diphosphate + 8-oxo-GMP
   catalysed by: AT1G68760; MutT

This is the pathway 8-oxo-(d)GTP detoxification I

Identifier: PWY-6502
